# Transferred to 3.4.24.29
EC 3.4.99.22
Class: Hydrolases > Acting on peptide bonds (peptidases) > Endopeptidases of unknown catalytic mechanism (sub-subclass is currently empty)

Comment
* Transferred entry: staphylokinase. Now EC 3.4.24.29, aureolysin

History
* EC 3.4.99.22 created 1972, modified 1976, deleted 1978 [transferred to EC 3.4.24.4, deleted 1992]
